Caption: Causal pathway diagrams of LINC (Leveraging Informatics for MASLD Care) implementation strategies developed from lessons learned from failed implementation in weight management context. a electronic medical record (EMR)-integrated clinical decision support and reminder, (b) clinical champion, and (c) provider education. The blue is the components of the stem based on causal logic in planning LINC. Purple are proximal outcomes identified during the pilot. Green are the leaves added based on post-implementation evaluation in the weight management clinic, including from qualitative interviews and additional insights from team debrief. The distal outcome is adoption of MASLD risk stratification, defined as ordering of vibration-controlled transient elastography (VCTE) or hepatology referral
Paper: Failing to succeed: advancing mechanistic understanding of implementation strategies through retrospective and prospective use of causal pathway diagrams. Kirsten Austad, et al. Implement Sci Commun. 2026;7(NA). PMC12911270, F3
Pathway figure: Causal pathway diagrams of LINC (Leveraging Informatics for MASLD Care) implementation strategies developed from lessons learned from failed implementation in weight management context
